(2R)-2-Hydroxy-long-chain fatty acyl-CoA
KEGG compound C22405

## Reactions
  (2R)-2-Hydroxy-long-chain fatty acyl-CoA <=> Long-chain fatty aldehyde + Formyl-CoA (R12800, EC 4.1.2.63)
